Regulon: sre1 regulon
Organism: Schizosaccharomyces pombe
Source: Gene Ontology annotations (PomBase)
Regulator gene: SPBC19C2.09, transcription factor Sre1

Activated targets (112):
- ppr5 (SPAC1093.01), PPR repeat-containing protein Ppr5: target of DNA-binding transcription activator activity, RNA polymerase II-specific, mutant phenotype, during or as part of cellular response to hypoxia, PMID 16537923
- mug65 (SPAC1296.04), spore wall assembly protein: target of DNA-binding transcription activator activity, RNA polymerase II-specific, mutant phenotype, during or as part of cellular response to hypoxia, PMID 16537923
- erg11 (SPAC13A11.02c), sterol 14-demethylase: target of DNA-binding transcription activator activity, RNA polymerase II-specific, mutant phenotype, during or as part of cellular response to hypoxia, PMID 16537923
- pdc202 (SPAC13A11.06), pyruvate decarboxylase: target of DNA-binding transcription activator activity, RNA polymerase II-specific, mutant phenotype, during or as part of cellular response to hypoxia, PMID 16537923
- SPOM_SPAC13C5.04 (SPAC13C5.04), amidotransferase: target of DNA-binding transcription activator activity, RNA polymerase II-specific, mutant phenotype, during or as part of cellular response to hypoxia, PMID 16537923
- mug121 (SPAC13C5.06c), protein mug121: target of DNA-binding transcription activator activity, RNA polymerase II-specific, mutant phenotype, during or as part of cellular response to hypoxia, PMID 16537923
- are1 (SPAC13G7.05), acyl-coA-sterol acyltransferase Are1: target of DNA-binding transcription activator activity, RNA polymerase II-specific, mutant phenotype, during or as part of cellular response to hypoxia, PMID 16537923
- atg43 (SPAC14C4.01c), mitophagy receptor Atg43: target of DNA-binding transcription activator activity, RNA polymerase II-specific, mutant phenotype, during or as part of cellular response to hypoxia, PMID 16537923
- rcf2 (SPAC1565.01), cytochrome c oxidase subunit Rcf2: target of DNA-binding transcription activator activity, RNA polymerase II-specific, mutant phenotype, during or as part of cellular response to hypoxia, PMID 16537923
- rga10 (SPAC1565.02c), Rho-type GTPase-activating protein: target of DNA-binding transcription activator activity, RNA polymerase II-specific, mutant phenotype, during or as part of cellular response to hypoxia, PMID 16537923
- coq4 (SPAC1687.12c), ubiquinone biosynthesis protein Coq4: target of DNA-binding transcription activator activity, RNA polymerase II-specific, mutant phenotype, during or as part of cellular response to hypoxia, PMID 16537923
- SPOM_SPAC1687.14C (SPAC1687.14c), calcium-binding protein: target of DNA-binding transcription activator activity, RNA polymerase II-specific, mutant phenotype, during or as part of cellular response to hypoxia, PMID 16537923
- erg31 (SPAC1687.16c), C-5 sterol desaturase Erg31: target of DNA-binding transcription activator activity, RNA polymerase II-specific, mutant phenotype, during or as part of cellular response to hypoxia, PMID 16537923
- osm1 (SPAC17A2.05), fumerate reductase: target of DNA-binding transcription activator activity, RNA polymerase II-specific, mutant phenotype, during or as part of cellular response to hypoxia, PMID 16537923
- gdt1 (SPAC186.05c), GDT1-like protein: target of DNA-binding transcription activator activity, RNA polymerase II-specific, mutant phenotype, during or as part of cellular response to hypoxia, PMID 16537923
- SPOM_SPAC186.08C (SPAC186.08c), L-lactate dehydrogenase: target of DNA-binding transcription activator activity, RNA polymerase II-specific, mutant phenotype, during or as part of cellular response to hypoxia, PMID 16537923
- aim18 (SPAC18G6.01c), chalcone related protein: target of DNA-binding transcription activator activity, RNA polymerase II-specific, mutant phenotype, during or as part of cellular response to hypoxia, PMID 16537923
- SPOM_SPAC18G6.12C (SPAC18G6.12c), uncharacterized protein: target of DNA-binding transcription activator activity, RNA polymerase II-specific, mutant phenotype, during or as part of cellular response to hypoxia, PMID 16537923
- erg5 (SPAC19A8.04), C-22 sterol desaturase Erg5: target of DNA-binding transcription activator activity, RNA polymerase II-specific, mutant phenotype, during or as part of cellular response to hypoxia, PMID 16537923
- sst2 (SPAC19B12.10), AMSH-like ubiquitin-specific protease: target of DNA-binding transcription activator activity, RNA polymerase II-specific, mutant phenotype, during or as part of cellular response to hypoxia, PMID 16537923
- scs7 (SPAC19G12.08), sphingolipid alpha-hydroxylase: target of DNA-binding transcription activator activity, RNA polymerase II-specific, mutant phenotype, during or as part of cellular response to hypoxia, PMID 16537923
- SPOM_SPAC1B3.20 (SPAC1B3.20), uncharacterized protein: target of DNA-binding transcription activator activity, RNA polymerase II-specific, mutant phenotype, during or as part of cellular response to hypoxia, PMID 16537923
- hem14 (SPAC1F5.07c), protoporphyrinogen oxidase: target of DNA-binding transcription activator activity, RNA polymerase II-specific, mutant phenotype, during or as part of cellular response to hypoxia, PMID 16537923
- erg2 (SPAC20G8.07c), C-8 sterol isomerase Erg2: target of DNA-binding transcription activator activity, RNA polymerase II-specific, mutant phenotype, during or as part of cellular response to hypoxia, PMID 16537923
- hem13 (SPAC222.11), coproporphyrinogen III oxidase: target of DNA-binding transcription activator activity, RNA polymerase II-specific, mutant phenotype, during or as part of cellular response to hypoxia, PMID 16537923; target of DNA-binding transcription activator activity, RNA polymerase II-specific, mutant phenotype, during or as part of cellular response to hypoxia, PMID 22017871
- fsh2 (SPAC22A12.06c), serine hydrolase-like protein: target of DNA-binding transcription activator activity, RNA polymerase II-specific, mutant phenotype, during or as part of cellular response to hypoxia, PMID 16537923
- SPOM_SPAC22E12.02 (SPAC22E12.02), splicing factor, WW domain -binding Rbm42: target of DNA-binding transcription activator activity, RNA polymerase II-specific, mutant phenotype, during or as part of cellular response to hypoxia, PMID 16537923
- sdj1 (SPAC22E12.03c), glyoxylase III Sdj1: target of DNA-binding transcription activator activity, RNA polymerase II-specific, mutant phenotype, during or as part of cellular response to hypoxia, PMID 16537923
- ccs1 (SPAC22E12.04), superoxide dismutase Cu chaperone Ccs1: target of DNA-binding transcription activator activity, RNA polymerase II-specific, mutant phenotype, during or as part of cellular response to hypoxia, PMID 16537923
- ime4 (SPAC22G7.07c), mRNA (2'-O-methyladenosine-N(6)-)-methyltransferase: target of DNA-binding transcription activator activity, RNA polymerase II-specific, mutant phenotype, during or as part of cellular response to hypoxia, PMID 16537923
- zym1 (SPAC22H10.13), metallothionein Zym1: target of DNA-binding transcription activator activity, RNA polymerase II-specific, mutant phenotype, during or as part of cellular response to hypoxia, PMID 16537923
- SPOM_SPAC23C11.06C (SPAC23C11.06c), hydrolase: target of DNA-binding transcription activator activity, RNA polymerase II-specific, mutant phenotype, during or as part of cellular response to hypoxia, PMID 16537923
- php3 (SPAC23C11.08), CCAAT-binding factor complex subunit Php3: target of DNA-binding transcription activator activity, RNA polymerase II-specific, mutant phenotype, during or as part of cellular response to hypoxia, PMID 16537923
- hpt1 (SPAC23C11.13c), xanthine phosphoribosyltransferase: target of DNA-binding transcription activator activity, RNA polymerase II-specific, mutant phenotype, during or as part of cellular response to hypoxia, PMID 16537923
- bet1 (SPAC23C4.13), SNARE protein Bet1: target of DNA-binding transcription activator activity, RNA polymerase II-specific, mutant phenotype, during or as part of cellular response to hypoxia, PMID 16537923
- SPOM_SPAC24H6.08 (SPAC24H6.08), uncharacterized protein: target of DNA-binding transcription activator activity, RNA polymerase II-specific, mutant phenotype, during or as part of cellular response to hypoxia, PMID 16537923
- dap1 (SPAC25B8.01), cytochrome P450 regulator Dap1: target of DNA-binding transcription activator activity, RNA polymerase II-specific, mutant phenotype, during or as part of cellular response to hypoxia, PMID 16537923
- etr1 (SPAC26F1.04c), enoyl-acyl-carrier-protein reductase etr1: target of DNA-binding transcription activator activity, RNA polymerase II-specific, mutant phenotype, during or as part of cellular response to hypoxia, PMID 16537923
- SPOM_SPAC26F1.07 (SPAC26F1.07), NADPH-dependent aldo-keto reductase: target of DNA-binding transcription activator activity, RNA polymerase II-specific, mutant phenotype, during or as part of cellular response to hypoxia, PMID 16537923
- mug56 (SPAC26H5.11), spore wall assembly protein: target of DNA-binding transcription activator activity, RNA polymerase II-specific, mutant phenotype, during or as part of cellular response to hypoxia, PMID 16537923
- kei1 (SPAC26H5.13c), inositol phoshorylceramide synthase regulatory subunit Kei1: target of DNA-binding transcription activator activity, RNA polymerase II-specific, mutant phenotype, during or as part of cellular response to hypoxia, PMID 16537923
- cbm1 (SPAC2E1P3.05c), cellulose-binding domain-containing protein: target of DNA-binding transcription activator activity, RNA polymerase II-specific, mutant phenotype, during or as part of cellular response to hypoxia, PMID 16537923
- mmd1 (SPAC30C2.02), deoxyhypusine hydroxylase: target of DNA-binding transcription activator activity, RNA polymerase II-specific, mutant phenotype, during or as part of cellular response to hypoxia, PMID 16537923
- sac12 (SPAC3C7.01c), inositol polyphosphate phosphatase: target of DNA-binding transcription activator activity, RNA polymerase II-specific, mutant phenotype, during or as part of cellular response to hypoxia, PMID 16537923
- aur1 (SPAC3H8.06), inositol phosphorylceramide synthase Aur1: target of DNA-binding transcription activator activity, RNA polymerase II-specific, mutant phenotype, during or as part of cellular response to hypoxia, PMID 16537923
- SPOM_SPAC56E4.07 (SPAC56E4.07), N-acetyltransferase: target of DNA-binding transcription activator activity, RNA polymerase II-specific, mutant phenotype, during or as part of cellular response to hypoxia, PMID 16537923
- ema19 (SPAC56F8.07), protein ema19: target of DNA-binding transcription activator activity, RNA polymerase II-specific, mutant phenotype, during or as part of cellular response to hypoxia, PMID 16537923
- SPOM_SPAC57A7.07C (SPAC57A7.07c), homocysteine methyltransferase: target of DNA-binding transcription activator activity, RNA polymerase II-specific, mutant phenotype, during or as part of cellular response to hypoxia, PMID 16537923
- dam1 (SPAC589.08c), DASH complex subunit Dam1: target of DNA-binding transcription activator activity, RNA polymerase II-specific, mutant phenotype, during or as part of cellular response to hypoxia, PMID 16537923
- csr101 (SPAC589.09), sec14 family protein: target of DNA-binding transcription activator activity, RNA polymerase II-specific, mutant phenotype, during or as part of cellular response to hypoxia, PMID 16537923
- cwh43 (SPAC589.12), glycosylceramide biosynthesis protein: target of DNA-binding transcription activator activity, RNA polymerase II-specific, mutant phenotype, during or as part of cellular response to hypoxia, PMID 16537923
- erg25 (SPAC630.08c), C-4 methylsterol oxidase: target of DNA-binding transcription activator activity, RNA polymerase II-specific, mutant phenotype, during or as part of cellular response to hypoxia, PMID 16537923
- bdf2 (SPAC631.02), bromodomain-containing protein: target of DNA-binding transcription activator activity, RNA polymerase II-specific, mutant phenotype, during or as part of cellular response to hypoxia, PMID 16537923
- SPOM_SPAC637.03 (SPAC637.03), uncharacterized protein: target of DNA-binding transcription activator activity, RNA polymerase II-specific, mutant phenotype, during or as part of cellular response to hypoxia, PMID 16537923
- slm1 (SPAC637.13c), cytoskeletal signaling protein: target of DNA-binding transcription activator activity, RNA polymerase II-specific, mutant phenotype, during or as part of cellular response to hypoxia, PMID 16537923
- sgp1 (SPAC823.11), sphingosine-1-phosphate phosphatase: target of DNA-binding transcription activator activity, RNA polymerase II-specific, mutant phenotype, during or as part of cellular response to hypoxia, PMID 16537923
- SPOM_SPAC8F11.08C (SPAC8F11.08c), esterase/lipase: target of DNA-binding transcription activator activity, RNA polymerase II-specific, mutant phenotype, during or as part of cellular response to hypoxia, PMID 16537923
- SPOM_SPAC9.02C (SPAC9.02c), polyamine N-acetyltransferase: target of DNA-binding transcription activator activity, RNA polymerase II-specific, mutant phenotype, during or as part of cellular response to hypoxia, PMID 16537923
- SPOM_SPAC9G1.07 (SPAC9G1.07), Schizosaccharomyces specific protein: target of DNA-binding transcription activator activity, RNA polymerase II-specific, mutant phenotype, during or as part of cellular response to hypoxia, PMID 16537923
- ofd2 (SPAP8A3.02c), 2-oxoglutarate-Fe(2+) oxygenase superfamily protein Ofd2: target of DNA-binding transcription activator activity, RNA polymerase II-specific, mutant phenotype, during or as part of cellular response to hypoxia, PMID 16537923
- nat2 (SPBC106.07c), N alpha-acetylation related protein Nat2: target of DNA-binding transcription activator activity, RNA polymerase II-specific, mutant phenotype, during or as part of cellular response to hypoxia, PMID 16537923
- tho4 (SPBC106.12c), THO complex subunit: target of DNA-binding transcription activator activity, RNA polymerase II-specific, mutant phenotype, during or as part of cellular response to hypoxia, PMID 16537923
- exg1 (SPBC1105.05), cell wall glucan 1,6-beta-glucosidase Exg1: target of DNA-binding transcription activator activity, RNA polymerase II-specific, mutant phenotype, during or as part of cellular response to hypoxia, PMID 16537923
- cmt1 (SPBC119.03), catechol O-methyltransferase 1: target of DNA-binding transcription activator activity, RNA polymerase II-specific, mutant phenotype, during or as part of cellular response to hypoxia, PMID 16537923
- coq6 (SPBC146.12), monooxygenase Coq6: target of DNA-binding transcription activator activity, RNA polymerase II-specific, mutant phenotype, during or as part of cellular response to hypoxia, PMID 16537923
- amf1 (SPBC1683.03c), transporter Amf1: target of DNA-binding transcription activator activity, RNA polymerase II-specific, mutant phenotype, during or as part of cellular response to hypoxia, PMID 16537923
- ale1 (SPBC16A3.10), MBOAT family O-acyltransferase: target of DNA-binding transcription activator activity, RNA polymerase II-specific, mutant phenotype, during or as part of cellular response to hypoxia, PMID 16537923
- erg6 (SPBC16E9.05), sterol 24-C-methyltransferase Erg6: target of DNA-binding transcription activator activity, RNA polymerase II-specific, mutant phenotype, during or as part of cellular response to hypoxia, PMID 16537923
- erg24 (SPBC16G5.18), C-14 sterol reductase Erg24: target of DNA-binding transcription activator activity, RNA polymerase II-specific, mutant phenotype, during or as part of cellular response to hypoxia, PMID 16537923
- erg27 (SPBC1709.07), 3-keto sterol reductase: target of DNA-binding transcription activator activity, RNA polymerase II-specific, mutant phenotype, during or as part of cellular response to hypoxia, PMID 16537923
- tms1 (SPBC1773.05c), hexitol dehydrogenase: target of DNA-binding transcription activator activity, RNA polymerase II-specific, mutant phenotype, during or as part of cellular response to hypoxia, PMID 16537923
- rga5 (SPBC17F3.01c), Rho-type GTPase-activating protein Rga5: target of DNA-binding transcription activator activity, RNA polymerase II-specific, mutant phenotype, during or as part of cellular response to hypoxia, PMID 16537923
- sre1 (SPBC19C2.09), transcription factor Sre1: target of DNA-binding transcription activator activity, RNA polymerase II-specific, mutant phenotype, during or as part of cellular response to hypoxia, PMID 16537923
- SPOM_SPBC215.11C (SPBC215.11c), aldo/keto reductase family protein: target of DNA-binding transcription activator activity, RNA polymerase II-specific, mutant phenotype, during or as part of cellular response to hypoxia, PMID 16537923
- SPOM_SPBC21C3.15C (SPBC21C3.15c), aldehyde dehydrogenase: target of DNA-binding transcription activator activity, RNA polymerase II-specific, mutant phenotype, during or as part of cellular response to hypoxia, PMID 16537923
- SPOM_SPBC23G7.10C (SPBC23G7.10c), NADH-dependent flavin oxidoreductase: target of DNA-binding transcription activator activity, RNA polymerase II-specific, mutant phenotype, during or as part of cellular response to hypoxia, PMID 16537923
- ctr6 (SPBC23G7.16), Cu transporter Ctr6: target of DNA-binding transcription activator activity, RNA polymerase II-specific, mutant phenotype, during or as part of cellular response to hypoxia, PMID 16537923
- the4 (SPBC26H8.11c), acyl-coenzyme A thioesterase The4: target of DNA-binding transcription activator activity, RNA polymerase II-specific, mutant phenotype, during or as part of cellular response to hypoxia, PMID 16537923
- app1 (SPBC29B5.04c), actin cortical patch protein: target of DNA-binding transcription activator activity, RNA polymerase II-specific, mutant phenotype, during or as part of cellular response to hypoxia, PMID 16537923
- coq8 (SPBC2D10.18), protein kinase COQ8: target of DNA-binding transcription activator activity, RNA polymerase II-specific, mutant phenotype, during or as part of cellular response to hypoxia, PMID 16537923
- css1 (SPBC32F12.01c), inositol phosphosphingolipid phospholipase C Css1: target of DNA-binding transcription activator activity, RNA polymerase II-specific, mutant phenotype, during or as part of cellular response to hypoxia, PMID 16537923
- svf2 (SPBC36B7.02), ER to Golgi ceramide transport protein, lipocalin superfamily Svf2: target of DNA-binding transcription activator activity, RNA polymerase II-specific, mutant phenotype, during or as part of cellular response to hypoxia, PMID 16537923
- SPOM_SPBC3B8.06 (SPBC3B8.06), uncharacterized protein: target of DNA-binding transcription activator activity, RNA polymerase II-specific, mutant phenotype, during or as part of cellular response to hypoxia, PMID 16537923
- lac1 (SPBC3E7.15c), sphingosine N-acyltransferase Lac1: target of DNA-binding transcription activator activity, RNA polymerase II-specific, mutant phenotype, during or as part of cellular response to hypoxia, PMID 16537923
- csc1 (SPBC3H7.13), FHA domain-containing protein: target of DNA-binding transcription activator activity, RNA polymerase II-specific, mutant phenotype, during or as part of cellular response to hypoxia, PMID 16537923
- rib4 (SPBC409.13), 6,7-dimethyl-8-ribityllumazine synthase: target of DNA-binding transcription activator activity, RNA polymerase II-specific, mutant phenotype, during or as part of cellular response to hypoxia, PMID 16537923
- mlg1 (SPBC428.14), 1-acylglycerol-3-phosphate acyltransferase: target of DNA-binding transcription activator activity, RNA polymerase II-specific, mutant phenotype, during or as part of cellular response to hypoxia, PMID 16537923
- dbl7 (SPBC651.12c), protein dbl7: target of DNA-binding transcription activator activity, RNA polymerase II-specific, mutant phenotype, during or as part of cellular response to hypoxia, PMID 16537923
- ofd1 (SPBC6B1.08c), 2-oxoglutarate and Fe(2+) dioxygenase domain-containing protein 1: target of DNA-binding transcription activator activity, RNA polymerase II-specific, mutant phenotype, during or as part of cellular response to hypoxia, PMID 16537923
- maa1 (SPBC725.01), aspartate aminotransferase Maa1: target of DNA-binding transcription activator activity, RNA polymerase II-specific, mutant phenotype, during or as part of cellular response to hypoxia, PMID 16537923
- thf1 (SPBC839.16), C1-5,6,7,8-tetrahydrofolate (THF) synthase, trifunctional enzyme Thf1: target of DNA-binding transcription activator activity, RNA polymerase II-specific, mutant phenotype, during or as part of cellular response to hypoxia, PMID 16537923
- sur2 (SPBC887.15c), sphingosine hydroxylase/sphingolipid delta-4 desaturase Sur2: target of DNA-binding transcription activator activity, RNA polymerase II-specific, mutant phenotype, during or as part of cellular response to hypoxia, PMID 16537923
- ubc7 (SPBP16F5.04), ubiquitin-conjugating enzyme Ubc7: target of DNA-binding transcription activator activity, RNA polymerase II-specific, mutant phenotype, during or as part of cellular response to hypoxia, PMID 16537923
- psf1 (SPBP23A10.09), GINS complex subunit Psf1: target of DNA-binding transcription activator activity, RNA polymerase II-specific, mutant phenotype, during or as part of cellular response to hypoxia, PMID 16537923
- pho1 (SPBP4G3.02), extracellular acid phosphatase Pho1: target of DNA-binding transcription activator activity, RNA polymerase II-specific, mutant phenotype, during or as part of cellular response to hypoxia, PMID 16537923
- lcf2 (SPBP4H10.11c), long-chain-fatty-acid-CoA ligase: target of DNA-binding transcription activator activity, RNA polymerase II-specific, mutant phenotype, during or as part of cellular response to hypoxia, PMID 16537923
- SPOM_SPBPB7E8.01 (SPBPB7E8.01), uncharacterized protein: target of DNA-binding transcription activator activity, RNA polymerase II-specific, mutant phenotype, during or as part of cellular response to hypoxia, PMID 16537923
- erm1 (SPCC1259.02c), metallopeptidase 1: target of DNA-binding transcription activator activity, RNA polymerase II-specific, mutant phenotype, during or as part of cellular response to hypoxia, PMID 16537923
- rib5 (SPCC1450.13c), riboflavin synthase Rib5: target of DNA-binding transcription activator activity, RNA polymerase II-specific, mutant phenotype, during or as part of cellular response to hypoxia, PMID 16537923
- coq3 (SPCC162.05), hexaprenyldihydroxybenzoate methyltransferase Coq3: target of DNA-binding transcription activator activity, RNA polymerase II-specific, mutant phenotype, during or as part of cellular response to hypoxia, PMID 16537923
- ppk33 (SPCC162.10), serine/threonine protein kinase Ppk33: target of DNA-binding transcription activator activity, RNA polymerase II-specific, mutant phenotype, during or as part of cellular response to hypoxia, PMID 16537923
- oca8 (SPCC16A11.10c), cytochrome b5: target of DNA-binding transcription activator activity, RNA polymerase II-specific, mutant phenotype, during or as part of cellular response to hypoxia, PMID 16537923
- hem15 (SPCC320.09), ferrochelatase Hem15: target of DNA-binding transcription activator activity, RNA polymerase II-specific, mutant phenotype, during or as part of cellular response to hypoxia, PMID 16537923
- hem12 (SPCC4B3.05c), uroporphyrinogen decarboxylase Hem12: target of DNA-binding transcription activator activity, RNA polymerase II-specific, mutant phenotype, during or as part of cellular response to hypoxia, PMID 16537923
- SPOM_SPCC4F11.03C (SPCC4F11.03c), uncharacterized protein: target of DNA-binding transcription activator activity, RNA polymerase II-specific, mutant phenotype, during or as part of cellular response to hypoxia, PMID 16537923
- imt2 (SPCC4F11.04c), mannosyltransferase Imt2: target of DNA-binding transcription activator activity, RNA polymerase II-specific, mutant phenotype, during or as part of cellular response to hypoxia, PMID 16537923
- coq5 (SPCC4G3.04c), C-methytransferase: target of DNA-binding transcription activator activity, RNA polymerase II-specific, mutant phenotype, during or as part of cellular response to hypoxia, PMID 16537923
- SPOM_SPCC613.02 (SPCC613.02), transporter: target of DNA-binding transcription activator activity, RNA polymerase II-specific, mutant phenotype, during or as part of cellular response to hypoxia, PMID 16537923
- cbr1 (SPCC970.03), cytochrome b5 reductase: target of DNA-binding transcription activator activity, RNA polymerase II-specific, mutant phenotype, during or as part of cellular response to hypoxia, PMID 16537923
- are2 (SPCP1E11.05c), acyl-coA-sterol acyltransferase Are2: target of DNA-binding transcription activator activity, RNA polymerase II-specific, mutant phenotype, during or as part of cellular response to hypoxia, PMID 16537923
- psg2 (SPCP31B10.04), protein psg2: target of DNA-binding transcription activator activity, RNA polymerase II-specific, mutant phenotype, during or as part of cellular response to hypoxia, PMID 16537923
- tco1 (SPAC17G6.02c), RTA1-like protein: target of DNA-binding transcription activator activity, RNA polymerase II-specific, direct assay, during or as part of cellular response to hypoxia, PMID 18276645

Targets with no stated sign (1):
- SPOM_SPNCRNA.1138 (SPNCRNA.1138), ncRNA: target of RNA polymerase II cis-regulatory region sequence-specific DNA binding, high-throughput direct assay, PMID 40015273
